# HMGA1
Type: protein
Organism: Homo sapiens
Identifier: P17096
Protein name: High mobility group protein HMG-I/HMG-Y

Curated causal relations that act on it:
ATM (Serine-protein kinase ATM) up-regulates the activity of HMGA1 by phosphorylation.
  Evidence (PMID 18783938; Homo sapiens): 21 As shown in Fig. 2 b, ATM was able to phosphorylate in vitro the C-terminal peptide of HMGA1.

CAV1 (Caveolin-1) up-regulates the activity of HMGA1 by relocalization.
  Evidence (PMID 22706202; Homo sapiens): CAV1 was shown to stimulate GLUT3 transcription via an HMGA1-binding site within the GLUT3 promoter. HMGA1 was found to interact with and activate the GLUT3 promoter and CAV1 increased the HMGA1 activity by enhancing its nuclear localization.

CDK1 (Cyclin-dependent kinase 1) down-regulates HMGA1 by phosphorylation at Thr53 (KEPSEVPtPKRPRGR), Thr78 (KTRKTTTtPGRKPRG), Ser36 (PRKQPPVsPGTALVG).
  Evidence (PMID 17960875; Homo sapiens): Here, we found that hipk2 phosphorylates hmga1a at ser-35, thr-52, and thr-77, and hmga1b at thr-41 and thr-66. In addition, we demonstrated that cdc2, which is known to phosphorylate hmga1 proteins, could induce the phosphorylation of hmga1 proteins at the same ser/thr sites. we found that the hipk2-phosphorylated hmga1a reduced the binding affinity of hmga1a to human germ line promoter, and the drop in binding affinity induced by hipk2 phosphorylation was lower than that introduced by cdc2 phosphorylation.
  Evidence (PMID 1939057; Homo sapiens): Phosphorylation of the dna-binding domain of nonhistone high-mobility group i protein by cdc2 kinase: reduction of binding affinity

CDK2 (Cyclin-dependent kinase 2) down-regulates HMGA1 by phosphorylation at Ser36 (PRKQPPVsPGTALVG).
  Evidence (PMID 17960875; Homo sapiens): Here, we found that hipk2 phosphorylates hmga1a at ser-35, thr-52, and thr-77, and hmga1b at thr-41 and thr-66. In addition, we demonstrated that cdc2, which is known to phosphorylate hmga1 proteins, could induce the phosphorylation of hmga1 proteins at the same ser/thr sites. we found that the hipk2-phosphorylated hmga1a reduced the binding affinity of hmga1a to human germ line promoter, and the drop in binding affinity induced by hipk2 phosphorylation was lower than that introduced by cdc2 phosphorylation.

HIPK2 (Homeodomain-interacting protein kinase 2) down-regulates HMGA1 by phosphorylation at Ser36 (PRKQPPVsPGTALVG), Thr53 (KEPSEVPtPKRPRGR).
  Evidence (PMID 17960875; Homo sapiens): Here, we found that hipk2 phosphorylates hmga1a at ser-35, thr-52, and thr-77, and hmga1b at thr-41 and thr-66. In addition, we demonstrated that cdc2, which is known to phosphorylate hmga1 proteins, could induce the phosphorylation of hmga1 proteins at the same ser/thr sites. we found that the hipk2-phosphorylated hmga1a reduced the binding affinity of hmga1a to human germ line promoter, and the drop in binding affinity induced by hipk2 phosphorylation was lower than that introduced by cdc2 phosphorylation.

PRKCD (Protein kinase C delta type) down-regulates HMGA1 by phosphorylation at Ser44 (PGTALVGsQKEPSEV), Ser64 (PRGRPKGsKNKGAAK).
  Evidence (PMID 10617144; Homo sapiens): In this study, we showed that the pkc-mediated phosphorylation of hmg-i exerted a very potent inhibition on the binding of this protein to the at-rich promoter regions of both pkc g and ng genes. The purified hmg-i can be phosphorylated by pkc a,b, g, and d but is poorly phosphorylated by pkc e and z. We have mapped two major sites of phosphorylation by pkc at ser44 and ser64

CSNK2A1 (Casein kinase II subunit alpha) acts, with unknown effect, on HMGA1 by phosphorylation at Ser99 (KEEEEGIsQESSEEE), Ser102 (EEGISQEsSEEEQ), Ser103 (EGISQESsEEEQ).
  Evidence (PMID 2806554; in vitro): Sequence analysis of the native peptide (90-107) after treatment, which specifically converts phosphoserine residues to S-ethylcysteine, revealed that 70-80% of serine residues 102 and 103 were phosphorylated in vivo. Both residues were fully phosphorylated in vitro by incubation with casein kinase II. These results suggest that casein kinase II is involved in the regulation of HMG-I function in the cells.   After an 80 min incubation with CK-II, both serines were fully phosphorylated to 1 mol/mol and serine-99 to 0.3 mol/mol.
  Evidence (PMID 2806554; in vitro): Sequence analysis of the native peptide (90-107) after treatment, which specifically converts phosphoserine residues to S-ethylcysteine, revealed that 70-80% of serine residues 102 and 103 were phosphorylated in vivo. Both residues were fully phosphorylated in vitro by incubation with casein kinase II. These results suggest that casein kinase II is involved in the regulation of HMG-I function in the cells.

CSNK2A2 (Casein kinase II subunit alpha') acts, with unknown effect, on HMGA1 by phosphorylation at Ser99 (KEEEEGIsQESSEEE), Ser102 (EEGISQEsSEEEQ), Ser103 (EGISQESsEEEQ).
  Evidence (PMID 2806554; in vitro): Sequence analysis of the native peptide (90-107) after treatment, which specifically converts phosphoserine residues to S-ethylcysteine, revealed that 70-80% of serine residues 102 and 103 were phosphorylated in vivo. Both residues were fully phosphorylated in vitro by incubation with casein kinase II. These results suggest that casein kinase II is involved in the regulation of HMG-I function in the cells.   After an 80 min incubation with CK-II, both serines were fully phosphorylated to 1 mol/mol and serine-99 to 0.3 mol/mol.
  Evidence (PMID 2806554; in vitro): Sequence analysis of the native peptide (90-107) after treatment, which specifically converts phosphoserine residues to S-ethylcysteine, revealed that 70-80% of serine residues 102 and 103 were phosphorylated in vivo. Both residues were fully phosphorylated in vitro by incubation with casein kinase II. These results suggest that casein kinase II is involved in the regulation of HMG-I function in the cells.